Cela3b: innate immunity interactions
Curated in InnateDB. Organism: Mus musculus.

- Sfpi1 interacts with Cela3b (physical association). chromatin immunoprecipitation assay, macrophage, peritoneal macrophage, PMID 15533720
- Sfpi1 physically interacts with Cela3b (physical interaction). electrophoretic mobility shift assay, PMID 15533720